EC 1.2.1.13: glyceraldehyde-3-phosphate dehydrogenase (NADP+) (phosphorylating) (BRENDA) (part 1 of 5)
Synonyms: A2B2-GAPDH, A2B2-glyceraldehyde-3-phosphate dehydrogenase, A4 glyceraldehyde 3-phosphate dehydrogenase, A4-GAPDH, D-glyceraldehyde-3-phosphate dehydrogenase, dehydrogenase, glyceraldehyde phosphate (nicotinamide adenine dinucleotide phosphate phosphorylating), GapA, GapA-1, GapB, GAPC, GAPD, GAPDH, GAPDH (A4), glyceraldehyde 3-phosphate dehydrogenase (NADP), glyceraldehyde phosphate dehydrogenase (nicotinamide adenine dinucleotide phosphate phosphorylating), glyceraldehyde-3-dehydrogenase, glyceraldehyde-3-P dehydrogenase, glyceraldehyde-3-phosphate dehhydrogenase (NADP+) (phoshphorylating), glyceraldehyde-3-phosphate dehydrogenase, glyceraldehyde-3-phosphate dehydrogenase (NADP+), glyceraldehyde-P dehydrogenase, GraP-DH, NAD(P)-GAPDH, NADP(H)-glyceraldehyde-3-phosphate dehydrogenase, NADP+-dependent G-3-P dehydrogenase, NADP+-dependent gapB, NADP+-dependent glyceraldehyde-3-phosphate dehydrogenase, NADP+-GAPDH, NADP-dependent GAPDH, NADP-dependent glyceradehdye-3-phosphate dehydrogenase, NADP-dependent glyceraldehyde 3-phosphate dehydrogenase, NADP-dependent glyceraldehyde phosphate dehydrogenase, NADP-dependent glyceraldehydephosphate dehydrogenase, NADP-GAPDH, NADP-glyceraldehyde phosphate dehydrogenase, NADP-glyceraldehyde-3-phosphate dehydrogenase, NADP-GPD, NADP-triose phosphate dehydrogenase, NADPH-D-GA3P, NADPH-glyceraldehyde-3-phosphate dehydrogenase, NAPD-linked glyceraldehyde-3-P dehydrogenase, Ov-GAPDH, phosphorylating GAP dehydrogenase, phosphorylating glyceraldehyde-3-phosphate dehydrogenase, photosynthetic GAPDH, SSO0528, triosephosphate dehydrogenase (NADP+)
BRENDA pathways: glycolysis; photosynthesis
KEGG pathways: Biosynthesis of secondary metabolites; Carbon fixation in photosynthetic organisms; Glycolysis / Gluconeogenesis; Microbial metabolism in diverse environments
MetaCyc pathways: Bifidobacterium shunt; Calvin-Benson-Bassham cycle; Entner-Doudoroff pathway I; formaldehyde assimilation III (dihydroxyacetone cycle); gluconeogenesis I; gluconeogenesis III; glycerol degradation to butanol; glycolysis I (from glucose 6-phosphate); glycolysis II (from fructose 6-phosphate); glycolysis III (from glucose); glycolysis IV; heterolactic fermentation; sucrose biosynthesis I (from photosynthesis); superpathway of glucose and xylose degradation

Protein:
- Pyrococcus woesei, Methanothermus fervidus, Sinapis alba, Euglena gracilis, Methanobacterium bryantii, Spinacia oleracea, Zea mays, Thermoproteus tenax, Dianthus chinensis, Saccharolobus solfataricus, Pisum sativum, Mus musculus, Synechococcus elongatus PCC 7942 = FACHB-805, Phaseolus vulgaris, Tetradesmus obliquus, Auxenochlorella pyrenoidosa, Chlamydomonas reinhardtii, no activity in Rhodopseudomonas capsulata, Porphyridium purpureum, Hordeum vulgare, Methanothermobacter thermautotrophicus, Ankistrodesmus braunii, Oryctolagus cuniculus, Triticum aestivum, Chlorocebus aethiops, Homo sapiens, Rattus norvegicus, Onchocerca volvulus, Corynebacterium glutamicum, Caenorhabditis elegans, Nicotiana tabacum, Helicobacter pylori, Kluyveromyces lactis, Clostridium acetobutylicum, Sulfurisphaera tokodaii, Thermococcus kodakarensis, Methanococcus maripaludis, Asterionella formosa, Oryza sativa [Zwickl 1990, Fabry 1987, Martin 1986, Grissom 1975, Biro 1990, Wolosiuk 1990, Ferri 1990, Levy 1989, Fabry 1988, Gowri 1989, Hensel 1987, Ferri 1987, Croxdale 1987, Russo 1995, Iadarola 1986, Wolosiuk 1986, Ripamonti 2001, Maciozek 1987, Wolosiuk 1985, Ravid 1983, Iadarola 1983, Zapponi 1983, Udvardy 1982, Mve Akamba 1981, Wara-Aswapati 1980]
- further papers [Horrum 1980, Woodrow 1979a, O'Brien 1976, O'Brien 1977, Cerff 1979a, Woodrow 1979b, Lonergan 1978, Cerff 1979b, Cerff 1978a, Huber 1978, Wolosiuk 1978, Ferri 1978, Cerff 1978b, Zeikus 1977, Ziegler 1976, Yonuschot 1970, Cerff 1978c, Buchanan 1978, Trost 1993, Scagliarini 1993, Baalmann 1995, Wolosiuk 1976, Theiss-Seuberling 1975, Gibbs 1955, Arutyunov 2003]
- further papers [Graciet 2003, Graciet 2004, Sparla 2002, Anderson 2005, Kitatani 2006a, Chernyadev 2006, Yamaji 2005, Erttmann 2005, Lebreton 2006, Omumasaba 2005, Min 2007, Sparla 2005, Bae 2006, Hald 2008, Elliott 2008, Guo 2011, Lee 2013, Erales 2011, Ito 2012, Matsubara 2011, Yu 1994, Mekhalfi 2014, Khan 2020]
- Synechococcus PCC7942; Synechococcus sp., Synechococcus sp. PCC 7942 [Kitatani 2006b]
- formerly Spirulina platensis; Arthrospira platensis, Arthrospira platensis P511 [Bolychevtseva 2007]
- variant Little Marvel; Pisum sativum [Negi 2008]
- gap (P39460); Saccharolobus solfataricus, Saccharolobus solfataricus P2 [Arcari 1993, Jones 1995, Isupov 1999, Fleming 1998, Kouril 2013]
- GAPA (P19866); Spinacia oleracea [Sparla 2004, Camara-Artigas 2006, Negi 2008, Fermani 2007]
- GAPA1 (P25856), GAPA2 (Q9LPW0); Arabidopsis thaliana [Corpas 2021]
- GAPA1 (P25856), GAPB (P25857) (GAPB (P25857): isoform GapB); Arabidopsis thaliana [Marri 2005]
- gapB (O34425); Bacillus subtilis, Bacillus subtilis 168 [Wang 2013]
- gdp1 (Q8J0C9); Kluyveromyces lactis [Verho 2002]
- Q81L07 (isoform GapB); Bacillus anthracis, Bacillus anthracis Sterne [Matta 2010]
- Q93YH6; Galdieria sulphuraria [Oesterhelt 2007]

Reaction and mechanism:
- D-glyceraldehyde 3-phosphate + phosphate + NADP+ = 3-phospho-D-glyceroyl phosphate + NADPH + H+ (uni uni ping pong mechanism with an apparent Theorell Chance displacement between 1,3-diphosphoglycerate and phosphate, NAD(P)H on, glyceraldehyde 3-phosphate off, 1,3-diphosphoglycerate on, phosphate off, NAD(P)+ off); Sinapis alba [Cerff 1978b]

Natural substrates and products:
- glycerate-1,3-bisphosphate may be channeled from the phosphoglycerate kinase to NADP-linked glyceraldehyde 3-phosphate dehydrogenase in vivo; Pisum sativum [Maciozek 1987]
- light-induced synthesis of chlorophyll and NADP-glyceraldehyde 3-phosphate dehydrogenase is inhibited when acetate or ethanol is added at the time of exposure of dark-grown resting cells to light; Euglena gracilis [Horrum 1980]
- the daily progress of rise of the enzyme activity in synchronous culture in respect to short time increase of activity by light; Ankistrodesmus braunii [Theiss-Seuberling 1975]
- the enzyme does not regulate the photosynthesis rhythm; Euglena gracilis [Lonergan 1978]
- the enzyme interacts with small chloroplast protein CP12, and a strong interaction between GAPDH-CP12 and ferredoxin-NADP+ reductase, FNR EC 1.18.1.1, with a very low dissociation constant is observed, protein complex interaction kinetics, overview. The GAPDH-CP12-FNR complex is disrupted with NADP+; Asterionella formosa [Mekhalfi 2014]
- the enzyme may be involved in the activation of hexose monophosphate shunt and consequently in regulation of superoxide generation; Mus musculus [Ravid 1983]
- the transcription of the gene is upregulated during growth on D-xylose, which suggests that the enzyme is involved in regeneration of NADPH needed for xylose assimilation; Kluyveromyces lactis [Verho 2002]
- 3-phospho-D-glyceroyl phosphate + NADPH + H+ -> D-glyceraldehyde 3-phosphate + phosphate + NADP+; Chlamydomonas reinhardtii, Spinacia oleracea [Lebreton 2006, Sparla 2005]
- 3-phospho-D-glyceroyl phosphate + NADPH + H+ <=> D-glyceraldehyde 3-phosphate + phosphate + NADP+; Triticum aestivum, Chlamydomonas reinhardtii [Chernyadev 2006, Erales 2011]
- 3-phospho-D-glyceroyl phosphate + NADPH + H+ <=> DL-glyceraldehyde 3-phosphate + phosphate + NADP+; Sulfurisphaera tokodaii [Ito 2012]
- 3-phospho-D-glyceroyl phosphate + NADPH -> D-glyceraldehyde 3-phosphate + phosphate + NADP+ (enzyme of Benson-Calvin cycle); Spinacia oleracea [Wolosiuk 1990]
- 3-phospho-D-glyceroyl phosphate + NADPH -> D-glyceraldehyde 3-phosphate + phosphate + NADP+ (only reaction of the reductive pentose phosphate cycle in chloroplasts that uses as a substrate reducing power, NADPH, that is generated photochemically); Spinacia oleracea [Wolosiuk 1976]
- 3-phospho-D-glyceroyl phosphate + NADPH -> D-glyceraldehyde 3-phosphate + phosphate + NADP+ (probable function in CO2 fixation); Euglena gracilis [Grissom 1975]
- 3-phospho-D-glyceroyl phosphate + NADPH -> D-glyceraldehyde 3-phosphate + phosphate + NADP+ (regulatory enzyme of the reductive pentose phosphate cycle); Spinacia oleracea [Wolosiuk 1985]
- D-glyceraldehyde 3-phosphate + phosphate + NADP+ -> 3-phospho-D-glyceroyl phosphate + NADPH + H+; Pisum sativum, Spinacia oleracea, Kluyveromyces lactis, Clostridium acetobutylicum, Bacillus subtilis, Bacillus subtilis 168, Asterionella formosa, Arabidopsis thaliana, Triticum aestivum, Oryza sativa [Anderson 2005, Camara-Artigas 2006, Guo 2011, Lee 2013, Wang 2013, Mekhalfi 2014, Corpas 2021, Khan 2020]
- D-glyceraldehyde 3-phosphate + phosphate + NADP+ <=> 3-phospho-D-glyceroyl phosphate + NADPH + H+; Synechococcus elongatus PCC 7942 = FACHB-805, Thermococcus kodakarensis [Kitatani 2006a, Matsubara 2011]
- DL-glyceraldehyde 3-phosphate + phosphate + NAD+ <=> 3-phospho-D-glyceroyl phosphate + NADH + H+; Sulfurisphaera tokodaii [Ito 2012]
- DL-glyceraldehyde 3-phosphate + phosphate + NADP+ <=> 3-phospho-D-glyceroyl phosphate + NADPH + H+; Sulfurisphaera tokodaii [Ito 2012]

Substrates and products:
- 3-phospho-D-glyceroyl phosphate + NADH + H+ <=> D-glyceraldehyde 3-phosphate + phosphate + NAD+; Chlamydomonas reinhardtii [Erales 2011]
- 3-phospho-D-glyceroyl phosphate + NADH -> D-glyceraldehyde 3-phosphate + phosphate + NAD+; Chlamydomonas reinhardtii, Spinacia oleracea [Graciet 2003, Graciet 2004, Sparla 2004]
- 3-phospho-D-glyceroyl phosphate + NADPH -> D-glyceraldehyde 3-phosphate + phosphate + NADP+; Spinacia oleracea, Synechococcus elongatus PCC 7942 = FACHB-805, Chlamydomonas reinhardtii, Bacillus anthracis, Bacillus anthracis Sterne [Wolosiuk 1990, Udvardy 1982, Graciet 2003, Graciet 2004, Sparla 2004, Matta 2010]
- 3-phospho-D-glyceroyl phosphate + NADPH -> D-glyceraldehyde 3-phosphate + phosphate + NADP+ (the enzyme retains the deuterium at the C4 HA position, removing the hydrogen atom and is therefore a B(pro-S) specific dehydrogenase); Spinacia oleracea [Levy 1989]
- D-glyceraldehyde + phosphate + NADP+ -> D-glyceroylphosphate + NADPH (with 10fold lower efficiency than D-glyceraldehyde 3-phosphate); Mus musculus [Ravid 1983]
- D-glyceraldehyde 3-phosphate + arsenate + NADP+ -> 3-phospho-D-glyceroyl arsenate + NADPH; Pyrococcus woesei, Methanothermus fervidus, Thermoproteus tenax, Saccharolobus solfataricus, Methanothermobacter thermautotrophicus [Zwickl 1990, Fabry 1987, Hensel 1987, Russo 1995, Zeikus 1977]
- D-glyceraldehyde 3-phosphate + phosphate + NAD+ -> 3-phospho-D-glyceroyl phosphate + NADH; Pyrococcus woesei, Methanothermobacter thermautotrophicus, Spinacia oleracea, Kluyveromyces lactis [Zwickl 1990, Zeikus 1977, Yonuschot 1970, Verho 2002]
- D-glyceraldehyde 3-phosphate + phosphate + NAD+ -> 3-phospho-D-glyceroyl phosphate + NADH (reversible conversion of the NADH-linked enzyme, EC 1.2.1.12, into a form which preferentially uses NADPH as coenzyme in response to cysteine and 1,3-diphosphoglycerate); Tetradesmus obliquus [O'Brien 1976]
- D-glyceraldehyde 3-phosphate + phosphate + NAD+ -> 3-phospho-D-glyceroyl phosphate + NADH + H+ (Vmax/Km for NADP+ is 33fold higher compared to Vmax/Km for NAD+); Saccharolobus solfataricus [Jones 1995]
- D-glyceraldehyde 3-phosphate + phosphate + NAD+ <=> 3-phospho-D-glyceroyl phosphate + NADH; Methanothermus fervidus, Saccharolobus solfataricus, Spinacia oleracea [Fabry 1987, Russo 1995, Ferri 1978, Baalmann 1995]
- D-glyceraldehyde 3-phosphate + phosphate + NADP+ -> 3-phospho-D-glyceroyl phosphate + NADPH; Pyrococcus woesei, Methanothermus fervidus, Thermoproteus tenax, Spinacia oleracea, Kluyveromyces lactis [Zwickl 1990, Biro 1990, Hensel 1987, Ripamonti 2001, Verho 2002]
- D-glyceraldehyde 3-phosphate + phosphate + NADP+ -> 3-phospho-D-glyceroyl phosphate + NADPH (reversible conversion of the NADH-linked enzyme, EC 1.2.1.12, into a form which preferentially uses NADPH as coenzyme in response to cysteine and 1,3-diphosphoglycerate); Tetradesmus obliquus [O'Brien 1976]
- D-glyceraldehyde 3-phosphate + phosphate + NADP+ -> 3-phospho-D-glyceroyl phosphate + NADPH + H+; Arthrospira platensis, Arthrospira platensis P511, Nicotiana tabacum, Pisum sativum, Galdieria sulphuraria, Spinacia oleracea, Saccharolobus solfataricus, Saccharolobus solfataricus P2 [Bolychevtseva 2007, Hald 2008, Negi 2008, Oesterhelt 2007, Fermani 2007, Kouril 2013]
- D-glyceraldehyde 3-phosphate + phosphate + NADP+ -> 3-phospho-D-glyceroyl phosphate + NADPH + H+ (Vmax/Km for NADP+ is 33fold higher compared to Vmax/Km for NAD+); Saccharolobus solfataricus [Jones 1995]
- D-glyceraldehyde 3-phosphate + phosphate + NADP+ -> 3-phospho-D-glyceroyl phosphate + NADPH + H+ (activity is specific for NADP+ as an electron acceptor); Methanococcus maripaludis [Yu 1994]
- D-glyceraldehyde 3-phosphate + phosphate + NADP+ <=> 3-phospho-D-glyceroyl phosphate + NADPH; Methanothermus fervidus, Saccharolobus solfataricus, Spinacia oleracea, Methanothermobacter thermautotrophicus [Fabry 1987, Russo 1995, Ferri 1978, Zeikus 1977, Baalmann 1995]

References:
[Zwickl 1990] Zwickl, P.; Fabry, S.; Bogedain, C.; Haas, A.; Hensel, R. Glyceraldehyde-3-phosphate dehydrogenase from the hyperthermophilic archaebacterium Pyrococcus woesei: characterization of the enzyme, cloning and sequencing of the gene, and expression in Escherichia coli (1990), J. Bacteriol., 172, 4329-4338.
[Fabry 1987] Fabry, S.; Hensel, R. Purification and characterization of D-glyceraldehyde-3-phosphate dehydrogenase from the thermophilic archaebacterium Methanothermus fervidus (1987), Eur. J. Biochem., 165, 147-155.
[Martin 1986] Martin, W.; Cerff, R. Prokaryotic features of a nucleus-encoded enzyme. cDNA sequences for chloroplast and cytosolic glyceraldehyde-3-phosphate dehydrogenase from mustard (Sinapis alba) (1986), Eur. J. Biochem., 159, 323-331.
[Grissom 1975] Grissom, F.E.; Kahn, J.S. Glyceraldehyde-3-phosphate dehydrogenases from Euglena gracilis. Purification and physical and chemical characterization (1975), Arch. Biochem. Biophys., 171, 444-458.
[Biro 1990] Biro, J.; Fabry, S.; Dietmaier, W.; Bogedain, C.; Hensel, R. Engineering thermostability in archaebacterial glyceraldehyde-3-phosphate dehydrogenase. Hints for the important role of interdomain contacts in stabilizing protein conformation (1990), FEBS Lett., 275, 130-134.
[Wolosiuk 1990] Wolosiuk, R.A.; Stein, M. Modulation of spinach chloroplast NADP-glyceraldehyde-3-phosphate dehydrogenase by chaotropic anions (1990), Arch. Biochem. Biophys., 279, 70-77.
[Ferri 1990] Ferri, G.; Stoppini, M.; Meloni, M.L.; Zapponi, M.C.; Iadarola, P. Chloroplast glyceraldehyde-3-phosphate dehydrogenase (NADP): amino acid sequence of the subunits from isoenzyme I and structural relationship with isoenzyme II (1990), Biochim. Biophys. Acta, 1041, 36-42.
[Levy 1989] Levy, L.M.; Betts, G.F Stereospecificity of C4 nicotinamide hydrogen transfer of the NADP-dependent glyceraldehyde-3-phosphate dehydrogenase (1989), Biochim. Biophys. Acta, 997, 331-333.
[Fabry 1988] Fabry, S.; Lehmacher, A.; Bode, W.; Hensel, R. Expression of the glyceraldehyde-3-phosphate dehydrogenase gene from the extremely thermophilic archaebacterium Methanothermus fervidus in E. coli. Enzyme purification, crystallization, and preliminary crystal data (1988), FEBS Lett., 237, 213-217.
[Gowri 1989] Gowri, G.; Campbell, W.H. cDNA clones for corn leaf NADH:nitrate reductase and chloroplast NAD(P)+:glyceraldehyde-3-phosphate dehydrogenase (1989), Plant Physiol., 90, 792-798.
[Hensel 1987] Hensel, R.; Laumann, S.; Lang, J.; Heumann, H.; Lottspeich, F. Characterization of two D-glyceraldehyde-3-phosphate dehydrogenases from the extremely thermophilic archaebacterium Thermoproteus tenax (1987), Eur. J. Biochem., 170, 325-333.
[Ferri 1987] Ferri, G.; Stoppini, M.; Iadarola, P.; Zapponi, M.C.; Galliano, M.; Minchiotti, L. Structural characterization of the subunit of spinach chloroplast glyceraldehyde-3-phosphate dehydrogenase (NADP) (1987), Biochim. Biophys. Acta, 915, 149-156.
[Croxdale 1987] Croxdale, J.G.; Pappas, T. Activity of glyceraldehyde-3-phosphate dehydrogenase-NADP in developing leaves of light-grown Dianthus chinensis (1987), Plant Physiol., 84, 1427-1430.
[Russo 1995] Russo, A.D.; Rullo, R.; Masullo, M.; Ianniciello, G.; Arcari, P.; Bocchini, V. Glyceraldehyde 3-phosphate dehydrogenase in the hyperthermophilic archaeon Sulfolobus solfataricus: characterization and significance in glucose metabolism (1995), Biochem. Mol. Biol. Int., 36, 123-135.
[Iadarola 1986] Iadarola, P.; Bonferoni, C.; Ferri, G.; Stoppini, M.; Zapponi, M.C. Reversed-phase high-performance liquid chromatographic separation and partial structural characterization of chloroplast glyceraldehyde-3-phosphate dehydrogenase (1986), J. Chromatogr., 359, 423-432.
[Wolosiuk 1986] Wolosiuk, R.A.; Hertig, C.M.; Busconi, L. Activation of spinach chloroplast NADP-linked glyceraldehyde-3-phosphate dehydrogenase by concerted hysteresis (1986), Arch. Biochem. Biophys., 246, 1-8.
[Ripamonti 2001] Ripamonti, F.S.; Sabatino, P.; Zanotti, G.; Scagliarini, S.; Sparla, F.; Trost, P. Crystal structure of the non-regulatory A(4) isoform of spinach chloroplast glyceraldehyde-3-phosphate dehydrogenase complexed with NADP+ (2001), J. Mol. Biol., 314, 527-542.
[Maciozek 1987] Maciozek, J.; Anderson, L.E. Changing kinetic properties of the two-enzyme phosphoglycerate kinase/NADP-linked glyceraldehyde-3-phosphate dehydrogenase couple from pea chloroplast during photosynthetic induction (1987), Biochim. Biophys. Acta, 892, 185-190.
[Wolosiuk 1985] Wolosiuk, R.A.; Corley, E.; Crawford, N.A.; Buchanan, B.B. Dual effects of organic solvents on chloroplast phosphoribulokinase (1985), FEBS Lett., 189, 212-216.
[Ravid 1983] Ravid, K.; Lavie, L.; Gershon, D. The presence of NADPH-glyceraldehyde 3-phosphate oxidoreductase in macrophages (1983), FEBS Lett., 162, 107-111.
[Iadarola 1983] Iadarola, P.; Zapponi, M.C.; Ferri, G. Molecular forms of chloroplast glyceraldehyde-3-P-dehydrogenase (1983), Experientia, 39, 50-52.
[Zapponi 1983] Zapponi, M.C.; Berni, R.; Iadarola, P.; Ferri, G. Spinach chloroplast glyceraldehyde-3-phosphate dehydrogenase (NADP). Formation of complexes with coenzymes and substrates (1983), Biochim. Biophys. Acta, 744, 260-264.
[Udvardy 1982] Udvardy, J.; Balogh, A.; Farkas, G.L. Modulation of glyceraldehyde-3-phosphate dehydrogenase in Anacystis nidulans (1982), Arch. Microbiol., 133, 2-5.
[Mve Akamba 1981] Mve Akamba, L.; Anderson, L.E. Light modulation of glyceraldehyde-3-phosphate dehydrogenase and glucose-6-phosphate dehydrogenase by photosynthetic electron flow in pea chloroplasts (1981), Plant Physiol., 67, 197-200.
[Wara-Aswapati 1980] Wara-Aswapati, O.; Kemble, R.J.; Bradbeer, J.W. Activation of glyceraldehyde-phosphate dehydrogenase (NADP) and phosphoribulokinase in Phaseolus vulgaris leaf extracts involves the dissociation of oligomers (1980), Plant Physiol., 66, 34-39.
[Horrum 1980] Horrum, M.A.; Schwartzbach, S.D. Nutritional regulation of organelle biogenesis in Euglena. Repression of chlorophyl and NADP-glyceraldehyde-3-phosphate dehydrogenase (1980), Plant Physiol., 65, 382-386.
[Woodrow 1979a] Woodrow, S.; Powls, R. Glyceraldehyde 3-phosphate dehydrogenase of Scenedesmus obliquus. The effect of ATP on the dithiothreitol-promoted induction of NADPH-dependent activity (1979), Arch. Microbiol., 120, 177-180.
[O'Brien 1976] O'Brien, M.J.; Easterby, J.S.; Powls, R. Algal glyceraldehyde-3-phosphate dehydrogenases. Conversion of the NADH-linked enzyme of Scenedesmus obliquus into a form which preferentially uses NADPH as coenzyme (1976), Biochim. Biophys. Acta, 449, 209-223.
[O'Brien 1977] O'Brien, M.J.; Easterby, J.S.; Powls, R. Glyceraldehyde-3-phosphate dehydrogenase of Scenedesmus obliquus. Effects of dithiothreitol and nucleotide on coenzyme specificity (1977), Biochim. Biophys. Acta, 481, 348-358.
[Cerff 1979a] Cerff, R. Quaternary structure of higher plant glyceraldehyde-3-phosphate dehydrogenases (1979), Eur. J. Biochem., 94, 243-247.
[Woodrow 1979b] Woodrow, S.; O'Brien, M.J.; Easterby, J.S.; Powls, R. Glyceraldehyde-3-phosphate dehydrogenase of Scenedesmus obliquus. A kinetic analysis of the effects of nucleotide and dithiothreitol on the production of NADPH-dependent activity (1979), Eur. J. Biochem., 98, 425-430.
[Lonergan 1978] Lonergan, T.A.; Sargent, M.L. Regulation of the photosynthesis rhythm in Euglena gracilis. I. Carbonic anhydrase and glyceraldehyde-3-phosphate dehydrogenase do not regulate the photosynthesis rhythm (1978), Plant Physiol., 61, 150-153.
[Cerff 1979b] Cerff, R.; Chambers, S.E. Subunit structure of higher plant glyceraldehyde-3-phosphate dehydrogenases (EC 1.2.1.12 and EC 1.2.1.13) (1979), J. Biol. Chem., 254, 6094-6098.
[Cerff 1978a] Cerff, R.; Chambers, S.E. Glyceraldehyde-3-phosphate dehydrogenase (NADP) from Sinapis alba L. Isolation and electrophoretic characterization of isoenzymes (1978), Hoppe-Seyler's Z. Physiol. Chem., 359, 769-772.
[Huber 1978] Huber, S.C. Substrates and inorganic phosphate control: the light activation of NADP-glyceraldehyde-3-phosphate dehydrogenase and phosphoribulokinase in barley (Hordeum vulgare) chloroplasts (1978), FEBS Lett., 92, 12-16.
[Wolosiuk 1978] Wolosiuk, R.A.; Buchanan, B.B. Activation of chloroplast NADP-linked glyceraldehyde-3-phosphate dehydrogenase by ferredoxin/thioredoxin system (1978), Plant Physiol., 61, 669-671.
[Ferri 1978] Ferri, G.; Comerio, G.; Iadarola, P.; Zapponi, M.C.; Speranza, M.L. Subunit structure and activity of glyceraldehyde-3-phosphate dehydrogenase from spinach chloroplasts (1978), Biochim. Biophys. Acta, 522, 19-31.
[Cerff 1978b] Cerff, R. Glyceraldehyde-3-phosphate dehydrogenase (NADP) from Sinapis alba: steady state kinetics (1978), Phytochemistry, 17, 2061-2067.
[Zeikus 1977] Zeikus, J.G.; Fuchs, G.; Kenealy, W.; Thauer, R.K. Oxidoreductases involved in cell carbon synthesis of Methanobacterium thermoautotrophicum (1977), J. Bacteriol., 132, 604-613.
[Ziegler 1976] Ziegler, I.; Marewa, A.; Schoepe, E. Action of sulphite on the substrate kinetics of chloroplastic NADP-dependent glyceraldehyde-3-phosphate dehydrogenase (1976), Phytochemistry, 15, 1627-1632.
[Yonuschot 1970] Yonuschot, G.R.; Ortwerth, B.J.; Koeppe, O.J. Purification and properties of a nicotinamide adenine dinucleotide phosphate-requiring glyceraldehyde 3-phosphate dehydrogenase from spinach leaves (1970), J. Biol. Chem., 245, 4193-4198.
[Cerff 1978c] Cerff, R. Glyceraldehyde-3-phosphate dehydrogenase (NADP) from Sinapis alba L. (1978), Plant Physiol., 61, 369-372.
[Buchanan 1978] Buchanan, B.B.; Crawford, N.A.; Wolosiuk, R.A. Ferredoxin/thioredoxin system functions with effectors in activation of NADP-glyceraldehyde 3-phosphate dehydrogenase of barley seedlings (1978), Plant Sci. Lett., 12, 257-264.
[Trost 1993] Trost, P.; Scagliarini, S.; Valenti, V.; Pupillo, P. Activation of spinach chloroplast glyceraldehyde 3-phosphate dehydrogenase: effect of glycerate 1,3-bisphosphate (1993), Planta, 190, 320-326.
[Scagliarini 1993] Scagliarini, S.; Trost, P.; Pupillo, P.; Valenti, V. Light activation and molecular-mass changes of NAD(P)-glyceraldehyde 3-phosphate dehydrogenase of spinach and maize leaves (1993), Planta, 190, 313-319.
[Baalmann 1995] Baalmann, E.; Backhausen, J.E.; Rak, C.; Vetter, S.; Scheibe, R. Reductive modification and nonreductive activation of purified spinach chloroplast NADP-dependent glyceraldehyde-3-phosphate dehydrogenase (1995), Arch. Biochem. Biophys., 324, 201-208.
[Wolosiuk 1976] Wolosiuk, R.A.; Buchanan, B.B. Studies on the regulation of chloroplast NADP-linked glyceraldehyde-3-phosphate dehydrogenase (1976), J. Biol. Chem., 251, 6456-6461.
[Theiss-Seuberling 1975] Theiss-Seuberling, H.B. Tagesablauf der NADP-abhaengigen Glycerinaldehyde-3-phosphat-Dehydrogenase in synchroner Kultur der einzelligen Gruenalge Ankistrodesmus braunii und seine beeinflussbarkeit durch Roentgenstrahlen und Hemmstoffe der Proteinsynthese (1975), Arch. Microbiol., 104, 139-146.
[Gibbs 1955] Gibbs, M. TPN triosephosphate dehydrogenase from plant tissue (1955), Methods Enzymol., 1, 411-415.
[Arutyunov 2003] Arutyunov, D.Y.; Muronetz, V.I. The activation of glycolysis performed by the non-phosphorylating glyceraldehyde-3-phosphate dehydrogenase in the model system (2003), Biochem. Biophys. Res. Commun., 300, 149-154.
[Verho 2002] Verho, R.; Richard, P.; Jonson, P.H.; Sundqvist, L.; Londesborough, J.; Penttila, M. Identification of the first fungal NADP-GAPDH from Kluyveromyces lactis (2002), Biochemistry, 41, 13833-13838.
[Graciet 2003] Graciet, E.; Lebreton, S.; Camadro, J.M.; Gontero, B. Characterization of native and recombinant A4 glyceraldehyde 3-phosphate dehydrogenase. Kinetic evidence for confromation changes upon association with the small protein CP12 (2003), Eur. J. Biochem., 270, 129-136.
[Graciet 2004] Graciet, E.; Mulliert, G.; Lebreton, S.; Gontero, B. Involvement of two positively charged residues of Chlamydomonas reinhardtii glyceraldehyde-3-phosphate dehydrogenase in the assembly process of a bi-enzyme complex involved in CO2 assimilation (2004), Eur. J. Biochem., 271, 4737-4744.
[Sparla 2002] Sparla, F.; Pupillo, P.; Trost, P. The C-terminal extension of glyceraldehyde-3-phosphate dehydrogenase subunit B acts as an autoinhibitory domain regulated by thioredoxins and nicotinamide adenine dinucleotide (2002), J. Biol. Chem., 277, 44946-44952.
[Marri 2005] Marri, L.; Sparla, F.; Pupillo, P.; Trost, P. Co-ordinated gene expression of photosynthetic glyceraldehyde-3-phosphate dehydrogenase, phosphoribulokinase, and CP12 in Arabidopsis thaliana (2005), J. Exp. Bot., 56, 73-80.
[Sparla 2004] Sparla, F.; Fermani, S.; Falini, G.; Zaffagnini, M.; Ripamonti, A.; Sabatino, P.; Pupillo, P.; Trost, P. Coenzyme site-directed mutants of photosynthetic A4-GAPDH show selectively reduced NADPH-dependent catalysis, similar to regulatory AB-GAPDH inhibited by oxidized thioredoxin (2004), J. Mol. Biol., 340, 1025-1037.
[Anderson 2005] Anderson, L.E.; Gatla, N.; Carol, A.A. Enzyme co-localization in pea leaf chloroplasts: glyceraldehyde-3-P dehydrogenase, triose-P isomerase, aldolase and sedoheptulose bisphosphatase (2005), Photosynth. Res., 83, 317-328.
[Camara-Artigas 2006] Camara-Artigas, A.; Hirasawa, M.; Knaff, D.B.; Wang, M.; Allen, J.P. Crystallization and structural analysis of GADPH from Spinacia oleracea in a new form (2006), Acta Crystallogr. Sect. F, 62, 1087-1092.
[Kitatani 2006a] Kitatani, T.; Nakamura, Y.; Wada, K.; Kinoshita, T.; Tamoi, M.; Shigeoka, S.; Tada, T. Structure of NADP-dependent glyceraldehyde-3-phosphate dehydrogenase from Synechococcus PCC7942 complexed with NADP (2006), Acta Crystallogr. Sect. F, 62, 315-319.
[Kitatani 2006b] Kitatani, T.; Nakamura, Y.; Wada, K.; Kinoshita, T.; Tamoi, M.; Shigeoka, S.; Tada, T. Structure of apo-glyceraldehyde-3-phosphate dehydrogenase from Synechococcus PCC7942 (2006), Acta crystallogr. Sect. F, 62, 727-730.
[Chernyadev 2006] Chernyadev, I.I.; Monakhova, O.F. Activity of NADP-dependent glyceraldehyde-phosphate dehydrogenase and phosphoenolpyruvate carboxylase in wheat leaves under water stress (2006), Appl. Biochem. Microbiol., 42, 312-319.
[Yamaji 2005] Yamaji, R.; Chatani, E.; Harada, N.; Sugimoto, K.; Inui, H.; Nakano, Y. Glyceraldehyde-3-phosphate dehydrogenase in the extracellular space inhibits cell spreading (2005), Biochim. Biophys. Acta, 1726, 261-271.
[Erttmann 2005] Erttmann, K.D.; Kleensang, A.; Schneider, E.; Hammerschmidt, S.; Buettner, D.W.; Gallin, M. Cloning, characterization and DNA immunization of an Onchocerca volvulus glyceraldehyde-3-phosphate dehydrogenase (Ov-GAPDH) (2005), Biochim. Biophys. Acta, 1741, 85-94.
[Lebreton 2006] Lebreton, S.; Andreescu, S.; Graciet, E.; Gontero, B. Mapping of the interaction site of CP12 with glyceraldehyde-3-phosphate dehydrogenase from Chlamydomonas reinhardtii. Functional consequences for glyceraldehyde-3-phosphate dehydrogenase (2006), FEBS J., 273, 3358-3369.
[Omumasaba 2005] Omumasaba, C.A.; Okai, N.; Inui, M.; Yukawa, H. Corynebacterium glutamicum glyceraldehyde-3-phosphate dehydrogenase isoforms with opposite, ATP-dependent regulation (2005), J. Mol. Microbiol. Biotechnol., 8, 91-103.
[Min 2007] Min, J.; Kyung Kim, Y.; Cipriani, P.G.; Kang, M.; Khersonsky, S.M.; Walsh, D.P.; Lee, J.Y.; Niessen, S.; Yates, J.R.; Gunsalus, K.; Piano, F.; Chang, Y.T. Forward chemical genetic approach identifies new role for GAPDH in insulin signaling (2007), Nat. Chem. Biol., 3, 55-59.
[Sparla 2005] Sparla, F.; Zaffagnini, M.; Wedel, N.; Scheibe, R.; Pupillo, P.; Trost, P. Regulation of photosynthetic GAPDH dissected by mutants (2005), Plant Physiol., 138, 2210-2219.
[Bae 2006] Bae, B.I.; Hara, M.R.; Cascio, M.B.; Wellington, C.L.; Hayden, M.R.; Ross, C.A.; Ha, H.C.; Li, X.J.; Snyder, S.H.; Sawa, A. Mutant huntingtin: nuclear translocation and cytotoxicity mediated by GAPDH (2006), Proc. Natl. Acad. Sci. USA, 103, 3405-3409.
[Bolychevtseva 2007] Bolychevtseva, Y.V.; Terekhova, I.V.; Roegner, M.; Karapetyan, N.V. Effects of oxygen and photosynthesis carbon cycle reactions on kinetics of P700 redox transients in cyanobacterium Arthrospira platensis cells (2007), Biochemistry, 72, 275-281.
[Hald 2008] Hald, S.; Nandha, B.; Gallois, P.; Johnson, G.N. Feedback regulation of photosynthetic electron transport by NADP(H) redox poise (2008), Biochim. Biophys. Acta, 1777, 433-440.
[Negi 2008] Negi, S.S.; Carol, A.A.; Pandya, S.; Braun, W.; Anderson, L.E. Co-localization of glyceraldehyde-3-phosphate dehydrogenase with ferredoxin-NADP reductase in pea leaf chloroplasts (2008), J. Struct. Biol., 161, 18-30.
[Oesterhelt 2007] Oesterhelt, C.; Klocke, S.; Holtgrefe, S.; Linke, V.; Weber, A.P.; Scheibe, R. Redox regulation of chloroplast enzymes in Galdieria sulphuraria in view of eukaryotic evolution (2007), Plant Cell Physiol., 48, 1359-1373.
[Fermani 2007] Fermani, S.; Sparla, F.; Falini, G.; Martelli, P.L.; Casadio, R.; Pupillo, P.; Ripamonti, A.; Trost, P. Molecular mechanism of thioredoxin regulation in photosynthetic A2B2-glyceraldehyde-3-phosphate dehydrogenase (2007), Proc. Natl. Acad. Sci. USA, 104, 11109-11114.
[Elliott 2008] Elliott, P.R.; Evans, D.; Greenwood, J.A.; Moody, P.C. Expression, purification, crystallization and preliminary X-ray analysis of an NADP-dependent glyceraldehyde-3-phosphate dehydrogenase from Helicobacter pylori (2008), Acta Crystallogr. Sect. F, 64, 723-726.
[Guo 2011] Guo, Z.P.; Zhang, L.; Ding, Z.Y.; Wang, Z.X.; Shi, G.Y. Improving ethanol productivity by modification of glycolytic redox factor generation in glycerol-3-phosphate dehydrogenase mutants of an industrial ethanol yeast (2011), J. Ind. Microbiol. Biotechnol., 38, 935-943.
[Arcari 1993] Arcari, P.; Russo, A.; Ianniciello, G.; Gallo, M.; Bocchini, V. Nucleotide sequence and molecular evolution of the gene coding for glyceraldehyde-3-phosphate dehydrogenase in the thermoacidophilic archaebacterium Sulfolobus solfataricus (1993), Biochem. Genet., 31, 241-252.
[Jones 1995] Jones, C.E.; Fleming, T.M.; Cowan, D.A.; Littlechild, J.A.; Piper, P.W. The phosphoglycerate kinase and glyceraldehyde-3-phosphate dehydrogenase genes from the thermophilic archaeon Sulfolobus solfataricus overlap by 8-bp. Isolation, sequencing of the genes and expression in Escherichia coli (1995), Eur. J. Biochem., 233, 800-808.
[Isupov 1999] Isupov, M.N.; Fleming, T.M.; Dalby, A.R.; Crowhurst, G.S.; Bourne, P.C.; Littlechild, J.A. Crystal structure of the glyceraldehyde-3-phosphate dehydrogenase from the hyperthermophilic archaeon Sulfolobus solfataricus (1999), J. Mol. Biol., 291, 651-660.
[Fleming 1998] Fleming, T.M.; Jones, C.E.; Piper, P.W.; Cowan, D.A.; Isupov, M.N.; Littlechild, J.A. Characterization, crystallization and preliminary X-ray investigation of glyceraldehyde-3-phosphate dehydrogenase from the hyperthermophilic archaeon Sulfolobus solfataricus (1998), Acta Crystallogr. Sect. D, 54, 671-674.
[Lee 2013] Lee, W.H.; Kim, M.D.; Jin, Y.S.; Seo, J.H. Engineering of NADPH regenerators in Escherichia coli for enhanced biotransformation (2013), Appl. Microbiol. Biotechnol., 97, 2761-2772.
[Erales 2011] Erales, J.; Mekhalfi, M.; Woudstra, M.; Gontero, B. Molecular mechanism of NADPH-glyceraldehyde-3-phosphate dehydrogenase regulation through the C-terminus of CP12 in Chlamydomonas reinhardtii (2011), Biochemistry, 50, 2881-2888.
[Matta 2010] Matta, S.K.; Agarwal, S.; Bhatnagar, R. Surface localized and extracellular glyceraldehyde-3-phosphate dehydrogenase of Bacillus anthracis is a plasminogen binding protein (2010), Biochim. Biophys. Acta, 1804, 2111-2120.
[Kouril 2013] Kouril, T.; Esser, D.; Kort J.; Westerhoff, H.V.; Siebers, B.; Snoep, J.L. Intermediate instability at high temperature leads to low pathway efficiency for an in vitro reconstituted system of gluconeogenesis in Sulfolobus solfataricus (2013), FEBS J., 280, 4666-4680.
[Ito 2012] Ito, F.; Chishiki, H.; Fushinobu, S.; Wakagi, T. Comparative analysis of two glyceraldehyde-3-phosphate dehydrogenases from a thermoacidophilic archaeon, Sulfolobus tokodaii (2012), FEBS Lett., 586, 3097-3103.
[Matsubara 2011] Matsubara, K.; Yokooji, Y.; Atomi, H.; Imanaka, T. Biochemical and genetic characterization of the three metabolic routes in Thermococcus kodakarensis linking glyceraldehyde 3-phosphate and 3-phosphoglycerate (2011), Mol. Microbiol., 81, 1300-1312.
[Yu 1994] Yu, J.P.; Ladapo, J.; Whitman, W.B. Pathway of glycogen metabolism in Methanococcus maripaludis (1994), J. Bacteriol., 176, 325-332.
[Wang 2013] Wang, Y.; San, K.Y.; Bennett, G.N. Improvement of NADPH bioavailability in Escherichia coli by replacing NAD+-dependent glyceraldehyde-3-phosphate dehydrogenase GapA with NADP+-dependent GapB from Bacillus subtilis and addition of NAD kinase (2013), J. Ind. Microbiol. Biotechnol., 40, 1449-1460 .
[Mekhalfi 2014] Mekhalfi, M.; Puppo, C.; Avilan, L.; Lebrun, R.; Mansuelle, P.; Maberly, S.C.; Gontero, B. Glyceraldehyde-3-phosphate dehydrogenase is regulated by ferredoxin-NADP reductase in the diatom Asterionella formosa (2014), New Phytol., 203, 414-423 .
[Corpas 2021] Corpas, F.J.; Gonzalez-Gordo, S.; Palma, J.M. Nitric oxide and hydrogen sulfide modulate the NADPH-generating enzymatic system in higher plants (2021), J. Exp. Bot., 72, 830-847 .
[Khan 2020] Khan, A.; Wang, Z.; Xu, K.; Li, L.; He, L.; Hu, H.; Wang, G. Validation of an enzyme-driven model explaining photosynthetic rate responses to limited nitrogen in crop plants (2020), Front. Plant Sci., 11, 533341 .